Reaction: H+ + NADPH + O2 + 3alpha,7alpha-Dihydroxy-5beta-cholestane <-> H2O + NADP+ + 3alpha,7alpha,12alpha-Trihydroxy-5beta-cholestane (SABIO-RK)